Transport systems of one family in the Transporter Classification Database ().

Protein: ATE86339.1

Protein: QYA57482.1

Protein: AZV02102.1

Protein: AXY86236.1

Protein: WP_472981019.1

Protein: OUK82145.1

Protein: WP_233619804.1

Proteins: QFR57843.1; QFR57842.1

Protein: YP_009851152.1

Protein: QYW02642.1

Protein: WNL50919.1

Protein: CAM0120751.1

Protein: XOR86257.1

The entry described above is Family 1.M.23 (TC 1.M.23).